P53 Signaling Pathway
Source: PathBank, through Pathway Commons. Organism: Homo sapiens.
Pathway Commons derived these pairs by rule from the database's reactions. Any PMIDs belong to those reactions, and may not test the pair.

Relations between its molecules:
- Found in complexes with one another: CCNB1, CDK1, GADD45B, PCNA [PMID 7903056, 8070405, 10716937, 11331587, 12006500, 12124778 and 3 more].
- Found in complexes with one another: CCND1, CDK4, PCNA [PMID 7903056, 8930396, 9447971, 9467962, 14681455, 15735718].
- Found in complexes with one another: CCNE1, CDK2, PCNA [PMID 7903056, 8560263, 14681455, 15838514, 17409098].
- Found in complexes with one another: E2F1, RB1 [PMID 1531040, 10888886, 12947005, 14681455, 17380128].
- APAF1 interacts with BCL2.
- BAX interacts with BCL2 [PMID 8358790, 9111042, 9115213, 9130713, 9388232, 9463381 and 24 more].
- CCNB1 interacts with CCND1, CDK4; PCNA [PMID 7903056, 8101826, 11559705, 28514442, 33961781].
- CCND1 interacts with CDK1 [PMID 7903056, 8479754, 21654808, 26496610, 28514442, 33961781]; E2F1 [PMID 11799067, 15574337]; GADD45B; PCNA [PMID 7903056, 7908906, 8101826, 15681588, 21654808, 33961781 and 1 more]; RB1 [PMID 8449399, 8490963, 8647086, 8662825, 8867812, 9003781 and 16 more].
- CCNE1 interacts with E2F1 [PMID 12096339]; RB1 [PMID 8647086, 9053846, 9139732, 9190208, 9885575, 10359664 and 3 more].
- CDK1 interacts with CDK4 [PMID 35831314]; PCNA [PMID 7949095, 11559705, 33961781].
- CDK2 interacts with E2F1 [PMID 1530885, 7969176, 8458319, 9199321, 11245432]; RB1 [PMID 8626527, 8647086, 8756624, 8943373, 9029153, 9053846 and 29 more].
- CDK4 interacts with E2F1 [PMID 11799066, 11799067]; GADD45B; PCNA [PMID 8101826, 8259215, 11254741, 15681588, 33961781, 35831314]; RB1 [PMID 8449399, 8647086, 8756624, 8867812, 9003781, 9139732 and 41 more].
- E2F1 interacts with PCNA; RB1 [PMID 1388726, 1638634, 7739537, 7828850, 7958924, 8230483 and 67 more].
- GADD45B interacts with PCNA [PMID 10828065, 12124778].
- PCNA interacts with RB1 [PMID 15681588].

Genes (13): APAF1, BAX, BCL2, CCNB1, CCND1, CCNE1, CDK1, CDK2, CDK4, E2F1, GADD45B, PCNA, RB1